DNA Damage-Induced Neurodegeneration in Accelerated Ageing and Alzheimer’s Disease
DNA Damage-Induced Neurodegeneration in Accelerated Ageing and Alzheimer’s Disease. Heling Wang, et al. Int J Mol Sci. 2021 Jul;22(13):6748. PMC8268089, F4

Crosstalk between nucleus and mitochondria in premature ageing and AD. Nuclear DNA damage can lead to mitochondrial dysfunction. One of the pathways through which the nucleus regulates mitochondrial function is the PARP1–NAD+–SIRT1 signaling pathway. NAD+ plays an important role as a reaction substrate in various pathways of DDR. Together, these contribute to ageing and the neurodegeneration in accelerated ageing. Black arrows indicate promotion, and inverted T bars indicate repression. Red arrows indicate up- or downregulation.
